EC 2.7.1.107: diacylglycerol kinase (ATP) (BRENDA) (part 1 of 8)
Reaction: ATP + 1,2-diacyl-sn-glycerol = ADP + 1,2-diacyl-sn-glycerol 3-phosphate
Class: Transferases > Transferring phosphorus-containing groups > Phosphotransferases with an alcohol group as acceptor
Synonyms: 1,2-diacylglycerol kinase, adenosine 5'-triphosphate:1,2-diacylglycerol 3-phosphotransferase, arachidonoyl-specific diacylglycerol kinase, ATP:diacylglycerol phosphotransferase, DAG kinase, DAGK, DAGKalpha, DG kinase, DGK, DGK-1, DGK-3, DGK-3 diacylglycerol kinase, DGK-alpha, DGK-theta, DGK-zeta, DGK1, DGK2, DGK3, DGK4, DGK5, DGK6, DGK7, DGKA, DGKalpha, DgkB, DGKbeta, DGKdelta, DGKE, DGKepsilon, DGKeta1, DGKeta2, DGKgamma, DGKiota, DGKksi, DGKzeta, diacylglycerol kinase, diacylglycerol kinase (ATP dependent), diacylglycerol kinase alpha, diacylglycerol kinase beta, diacylglycerol kinase epsilon, diacylglycerol kinase eta, diacylglycerol kinase zeta, diacylglycerol kinase-alpha, diacylglycerol kinase-epsilon, diacylglycerol kinase-zeta, diacylglycerol:ATP kinase, diglyceride kinase, epsilonDGK, kinase (phosphorylating), 1,2-diacylglycerol, kinase, 1,2-diacylglycerol (phosphorylating), OsDAGK1, Rv2252, sn-1,2-diacylglycerol kinase, YegS, YerQ
KEGG pathways: Biosynthesis of secondary metabolites; Glycerolipid metabolism; Glycerophospholipid metabolism; Sphingolipid metabolism
MetaCyc pathways: phosphatidate metabolism, as a signaling molecule; type I lipoteichoic acid biosynthesis (S. aureus)

Daleo, G.R.; Piras, M.M.; Piras, R. Diglyceride kinase activity of microtubules. Characterization and comparison with the protein kinase and ATPase activities associated with vinblastine-isolated tubulin of chick embryonic muscles (1976), Eur. J. Biochem., 68, 339-346.
Organisms: Gallus gallus
Substrates and products: 1,2-dipalmitoyl-sn-glycerol + GTP -> GDP + 1,2-dipalmitoyl-sn-glycerol 3-phosphate; ATP + 1,2-dipalmitoyl-sn-glycerol -> ADP + 1,2-dipalmitoyl-sn-glycerol 3-phosphate
Metals and ions: Ca2+ (absolute requirement for a divalent ion. Mg2+ is more effective than Mn2+ or Ca2+); Mg2+ (absolute requirement for a divalent ion. Mg2+ is more effective than Mn2+ or Ca2+. 50% stimulation by 0.4 mM Mg2+, maximal activity at 5-40 mM); Mn2+ (absolute requirement for a divalent ion. Mg2+ is more effective than Mn2+ or Ca2+. Mn2+ is more effective on the enzyme from microtubule than on the enzyme from supernatant)
Inhibitors (-): deoxycholate (0.5%, 30% inhibition); ethanol (0.5%, 20% inhibition); GTP; Nonidet (0.5%, 45% inhibition); Triton N-101 (0.5%, 45% inhibition)
KM: 0.03 mM for GTP (pH 6.6, 30°C); 0.16 mM for ATP (pH 6.6, 30°C)
Localisation: microtubule; soluble
Source tissue: embryo (muscle); muscle (embryonic)
Molecular weight: the molecular weight of the peak fraction of enzyme from supernatant is 125000 Da and the average molecular weight is 160000 Da, suggesting that more than one species might be present; 75000 Da (microtubular enzyme, sucrose density gradient centrifugation)
pH optimum: 6.1 (enzyme from supernantant fraction); 6.4 (enzyme from microtubule)
pH range: 4.5-7.5 (pH 4.5: about 50% of maximal activity, pH 7.5: about 45% of maximal activity, enzyme from supernatant. pH 4.5: about 55% of maximal activity, pH 7.5: about 45% of maximal activity, enzyme from microtubuli)
Thermal stability: 43-45 °C (preincubation of microtubules, 10 min, 50% loss of activity)
Stability: enzyme activity is destroyed by trypsin, no protection by substrate

Walsh, J.P.; Bell, R.M. Diacylglycerol kinase from Escherichia coli (1992), Methods Enzymol., 209, 153-162.
Organisms: Escherichia coli
Natural substrates and products: ATP + 1,2-diacyl-sn-glycerol -> ADP + 1,2-diacyl-sn-glycerol 3-phosphate (the enzyme functions to recycle diacylglycerol which is generated largely as a by-product of membrane-derived oligosaccharide biosynthesis)
Substrates and products: ATP + ceramide -> ADP + ceramide 3-phosphate; ATP + sn-1,2-dioleoylglycerol -> ADP + sn-1,2-dioleoylglycerol 3-phosphate
Metals and ions: Cd2+ (enzyme requires a free divalent metal cation: Mg2+, Mn2+, Co2+, Cd2+ or Zn2+); Co2+ (enzyme requires a free divalent metal cation: Mg2+, Mn2+, Co2+, Cd2+ or Zn2+); Mg2+ (enzyme requires a free divalent metal cation: Mg2+, Mn2+, Co2+, Cd2+ or Zn2+); Mn2+ (enzyme requires a free divalent metal cation: Mg2+, Mn2+, Co2+, Cd2+ or Zn2+. Ka for Mg2+ is 3.4 mM); Zn2+ (enzyme requires a free divalent metal cation: Mg2+, Mn2+, Co2+, Cd2+ or Zn2+)
Activators (+): cholesterol 3-sulfate (activates); hexadecylphosphorylcholine (activates); Sodium dodecyl sulfate (activates); Triton X-100 (activates)
Inhibitors (-): Ca2+; diacylglycerol (above 3.4 mol%, substrate inhibition)
KM: Km for dioleoylglycerol is 0.92 mol%
Localisation: membrane (tightly associated with the inner membrane)
Thermal stability: addition of phospholipids provides some protection from thermal inactivation; 57 °C (Triton-solubilized preparation, t1/2: 12 min); 100 °C (enzyme activity of membranes, t1/2: 20 min)
Stability: when cosolubilized with diacylglycerol in octylglucoside micelles, the enzyme undergoes rapid irreversible inactivation

Kanoh, H.; Sakane, F.; Yamada, K. Diacylglycerol kinase isozymes from brain and lymphoid tissues (1992), Methods Enzymol., 209, 162-172.
Organisms: Sus scrofa
Natural substrates and products: ATP + 1,2-diacyl-sn-glycerol -> ADP + 1,2-diacyl-sn-glycerol 3-phosphate (the enzyme may regulate the intracellular concentration of diacylglycerol); ATP + 1,2-diacyl-sn-glycerol -> ADP + 1,2-diacyl-sn-glycerol 3-phosphate (the 80000 Da and the 150000 Da enzyme form do not possess specificity towards diacylglycerol molecular species)
Substrates and products: ATP + sn-1,2-dioleoylglycerol -> ADP + sn-1,2-dioleoylglycerol 3-phosphate
Metals and ions: Ca2+ (2 mol of Ca2+ per mol of enzyme. Ca2+ plus phosphatidylserine markedly activates by reducing the Km value for ATP)
Activators (+): phosphatidylserine (activates); sphingosine (potently activates the 80000 Da enzyme)
Inhibitors (-): R59022 (inhibits the 80000 Da enzyme form but not the 150000 Da enzyme form); sphingosine (inhibits the 150000 Da enzyme); Triton X-100 (extremely inhibitory to the 80000 Da enzyme and the 150000 Da enzyme form)
Specific activity: 7.7 µmol/min/mg (1500000 Da enzyme); 15 µmol/min/mg (80000 Da enzyme)
Localisation: cytosol
Source tissue: brain; lymphoid tissue
Post-translational modification: phosphoprotein (the 80000 Da enzyme form is phosphorylated by an unidentified protein kinase)
Storage: the 150000 Da enzyme is very unstable but can be stored at -80°C in presence of bovine serum albumin
Purification: a heat-labile 80000 Da enzyme and a heat-stable 150000 Da enzyme

Wissing, J.; Heim, S.; Wagner, K.G. Diacylglycerol kinase from suspension cultured plant cells (1989), Plant Physiol., 90, 1546-1551.
Organisms: Catharanthus roseus
Substrates and products: ATP + 1,2-diacyl-sn-glycerol -> ADP + 1,2-diacyl-sn-glycerol 3-phosphate; ATP + sn-1,2-dioleoylglycerol -> ADP + sn-1,2-dioleoylglycerol 3-phosphate
Metals and ions: Mg2+ (divalent cation is required for activity. Mg2+ is most effective, maximal activation at about 10 mM); Mn2+ (slight activation at 5 mM)
Activators (+): deoxycholate (purified enzyme is completely devoid of activity without addition of phospholipid or deoxycholate); Phospholipid (purified enzyme is completely devoid of activity without addition of phospholipid or deoxycholate)
Inhibitors (-): Ca2+; Co2+; deoxycholate (1 mM, about 50% inhibition); Triton X-100 (0.5 mM, 50% inhibition)
KM: 0.1 mM for ATP (pH 7.5, 25°C); 0.25 mM for 1,2-diacyl-sn-glycerol (pH 7.5, 25°C)
Specific activity: 0.231 µmol/min/mg
Localisation: membrane (bound to)
Source tissue: cell suspension culture
Subunits: monomer (1 * 51000, SDS-PAGE)
Molecular weight: 51000 Da (1 * 51000, SDS-PAGE); 68000 Da (less than, sucrose density gradient centrifugation); 250000 Da (gel filtration)
pH optimum: 7
pH range: 6.5-7 (rapid decrease of activity below pH 6.5, pH 7: optimum)
Stability: enzyme is unstable in membrane extract, upon storage overnight at 4°C 90% of the activity is lost

Wissing, J.B.; Wagner, K.G. Diacylglycerol kinase from suspension cultured plant cells (1992), Plant Physiol., 98, 1148-1153.
Organisms: Catharanthus roseus
Substrates and products: ATP + sn-1,2-dioleoylglycerol -> ADP + sn-1,2-dioleoylglycerol 3-phosphate; GTP + dioleoylglycerol -> GDP + dioleoylglycerol 3-phosphate
Activators (+): deoxycholate (stimulation); phosphatidylglycerol (effective stimulation); phosphatidylinositol (effective stimulation)
Inhibitors (-): ADP; ATP; ATPgammaS; CDP; CTP; GDP; GDPbetaS; GTP; IDP; ITP; phosphate; UDP; UTP
Ki: 0.038 mM for IDP (pH 7.5, 25°C); 0.043 mM for UDP (pH 7.5, 25°C); 0.058 mM for GDP (pH 7.5, 25°C); 0.06 mM for CDP (pH 7.5, 25°C); 0.081 mM for GTP (pH 7.5, 25°C); 0.095 mM for ADP (pH 7.5, 25°C); 0.102 mM for ATP (pH 7.5, 25°C); 0.123 mM for GDPbetaS (pH 7.5, 25°C); 0.26 mM for UTP (pH 7.5, 25°C); 0.48 mM for CTP (pH 7.5, 25°C); 0.51 mM for ITP (pH 7.5, 25°C); 2.5 mM for phosphate (pH 7.5, 25°C)
KM: in presence of Triton X-100, used for purification, a biphasic dependency upon diacylglycerol is observed and the apparent Michaelis constant values for diacylglycerol decreases with decreasing Triton concentration; 0.102 mM for ATP (pH 7.5, 25°C); 0.104 mM for GTP (pH 7.5, 25°C); 0.9 mM for dioleoylglycerol (pH 7.5, 25°C)
Localisation: cytosol (no activity in cytosol); membrane (intrinsic membrane-protein)

Walsh, J.P.; Bell, R.M. sn-1,2-Diacylglycerol kinase of Escherichia coli. Structural and kinetic analysis of the lipid cofactor dependence (1986), J. Biol. Chem., 261, 15062-15069.
Organisms: Escherichia coli
Substrates and products: ATP + sn-1,2-dioctanoylglycerol -> ADP + sn-1,2-dioctanoylglycerol 3-phosphate; ATP + sn-1,2-dioleoylglycerol -> ADP + sn-1,2-dioleoylglycerol 3-phosphate; sn-1,3-dioleoylglycerol is not a substrate
Activators (+): 1,3-dioleoylglycerol (activates); 1-O-alkylphosphatidylcholine (half-maximal activation at 21.9 mol%); bis-phosphatidic acid (half-maximal activation at 3.9 mol%); cardiolipin (mitochondrial, half-maximal activation at 2.3 mol%); di-O-hexadecylphosphatidylcholine (half-maximal activation at 13.5 mol%); dilauroylphosphatidylcholine (half-maximal activation at 11.9 mol%); dimethylmyristamide (activates); dioleoyl ethylene glycol (activates); dioleoylphosphatidylcholine (half-maximal activation at 10.4 mol%); dioleoylphosphatidylglycerol (half-maximal activation at 6.3 mol%); hexadecanol (activates); hexadecyl phosphorylcholine (half-maximal activation at 17.3 mol%); methyl myristate (activates); myristoylcholine chloride (activates); myristyl acetate (activates); nitrododecane (activates); octyl acetate (activates); oleoylcholine chloride (activates); phosphatidylcholine plasmalogen (half-maximal activation at 7.3 mol%); phosphatidylserine (activates); platelet-activating factor (half-maximal activation at 22.4 mol%); rac-1,2-dioleoylglycero-3-sulfate (half-maximal activation at 2.7 mol%); sn-1,2-dioleoylglycerol (activates); sn-1,3-dioleoylglycerol (activates); sodium hexadecyl sulfate (half-maximal activation at 9.8 mol%); stearoyllysophosphatidylcholine (half-maximal activation at 15.8 mol%)
Stability: lipid activators stabilize the enzyme agisnt inactivation induced by diacylglycerol. Mg2+ and Mn2+ show only a small stabilization effect both in presence and in absence of 10 mol% phosphatidylglycerol

Schaap, D.; de Widt, J.; van der Wal, J.; Vandekerckhove, J.; van Damme, J.; Gussow, D.; Ploegh, H.L.; van Blitterswijk, W.J.; van der Bend, R.L. Purification, cDNA-cloning and expression of human diacylglycerol kinase (1990), FEBS Lett., 275, 151-158.
Organisms: Escherichia coli, Homo sapiens
Natural substrates and products: ATP + 1-stearoyl-2-arachidonoyl-sn-glycerol -> ADP + 1-stearoyl-2-arachidonoyl-sn-glycerol 3-phosphate (since diacylglycerol kinase is an enzyme of the phosphatidylinositol cycle, its natural substrate could be 1-stearoyl-2-arachidonoyl-sn-glycerol, thought to be the main diacylglycerol analog generated from phosphoinositide) [Homo sapiens]
Substrates and products: ATP + 1,2-dipalmitoyl-sn-glycerol -> ADP + 1,2-dipalmitoyl-sn-glycerol 3-phosphate (15% of the activity with 1-stearoyl-2-arachidonoyl-sn-glycerol) [Homo sapiens]; ATP + 1-O-hexadecyl-2-oleoyl-sn-glycerol -> ADP + 1-O-hexadecyl-2-oleoyl-sn-glycerol 3-phosphate (45.4% of the activity with 1-stearoyl-2-arachidonoyl-sn-glycerol) [Homo sapiens]; ATP + 1-palmitoyl-2-oleoyl-sn-glycerol -> ADP + 1-palmitoyl-2-oleoyl-sn-glycerol 3-phosphate (96.5% of the activity with 1-stearoyl-2-arachidonoyl-sn-glycerol) [Homo sapiens]; ATP + 1-stearoyl-2-arachidonoyl-sn-glycerol -> ADP + 1-stearoyl-2-arachidonoyl-sn-glycerol 3-phosphate [Homo sapiens]; ATP + 2,3-dioleoyl-sn-glycerol -> ADP + 2,3-diacyl-sn-glycerol 1-phosphate [Homo sapiens]; ATP + 2-monooleoyl-rac-glycerol -> ADP + 2-monooleoyl-rac-glycerol 3-phosphate (10.7% of the activity with 1-stearoyl-2-arachidonoyl-sn-glycerol) [Homo sapiens]; ATP + sn-1,2-dioleoylglycerol -> ADP + sn-1,2-dioleoylglycerol 3-phosphate [Escherichia coli, Homo sapiens]
Activators (+): deoxycholate (the enzyme shows optimal activity in presence of phosphatidylserine or deoxycholate. Lower activity in presence of phosphatidylcholine. Diacylglycerol analogs containing an unsaturated fatty acid at the sn-2 position give optimal enzyme activity irrespective of the presence of deoxycholate) [Homo sapiens]; phosphatidylcholine [Escherichia coli]; phosphatidylcholine (the enzyme shows optimal activity in presence of phosphatidylserine or deoxycholate. Lower activity in presence of phosphatidylcholine) [Homo sapiens]; phosphatidylserine [Escherichia coli]; phosphatidylserine (the enzyme shows optimal activity in presence of phosphatidylserine or deoxycholate. Lower activity in presence of phosphatidylcholine) [Homo sapiens]
KM: 0.45 mM for 1,2-diolein (pH 7.5, 30°C) [Homo sapiens]; 0.5 mM for ATP (pH 7.5, 30°C, without deoxycholate) [Homo sapiens]; 1.6 mM for ATP (pH 7.5, 30°C, with 1 mM deoxycholate) [Homo sapiens]
Specific activity: 6.913 µmol/min/mg [Homo sapiens]
Localisation: membrane [Homo sapiens]; membrane (bound to) [Escherichia coli]
Source tissue: leukocyte [Homo sapiens]; T-lymphocyte [Homo sapiens]
Subunits: monomer [Escherichia coli]; monomer (1 * 86000, SDS-PAGE) [Homo sapiens]
Molecular weight: 86000 Da (gel filtration) [Homo sapiens]
Cloning: subcloning into the expression vector pMT-2 and transfection in COS-7 cells results in a 6-7fold increase in diacylglycerol kinase activity [Homo sapiens]

Masai, I.; Hosoya, T.; Kojima, S.I.; Hotta, Y. Molecular cloning of a Drosophila diacylglycerol kinase gene that is expressed in the nervous system and muscle (1992), Proc. Natl. Acad. Sci. USA, 89, 6030-6034.
Organisms: Drosophila melanogaster
Protein: Dgk (Q01583)
Natural substrates and products: ATP + 1,2-diacyl-sn-glycerol -> ADP + 1,2-diacyl-sn-glycerol 3-phosphate (the enzyme may have an important function in the adult nervous system and muscle and during the development of the embryonic nervous system)
Source tissue: cerebral cortex; eye; fibrillar flight muscle; muscle; muscle (tubular muscle); nervous system

Younes, A.; Kahn, D.W.; Besterman, J.M.; Bittman, R.; Byun, H.S.; Kolesnick, R.N. Ceramide is a competitive inhibitor of diacylglycerol kinase in vitro and in intact human leukemia (HL-60) cells (1992), J. Biol. Chem., 267, 842-847.
Organisms: Rattus norvegicus
Substrates and products: ATP + ceramide -> ADP + ceramide 3-phosphate (no activity)
Metals and ions: Mg2+ (the enzyme is dependent on)
Inhibitors (-): ceramide
Source tissue: brain

Russ, E.; Kaiser, U.; Sandermann, H. Lipid-dependent membrane enzymes. Purification to homogeneity and further characterization of diacylglycerol kinase from Escherichia coli (1988), Eur. J. Biochem., 171, 335-342.
Organisms: Escherichia coli
Substrates and products: 1,2-dipalmitoyl-sn-glycerol + GTP -> GDP + 1,2-dipalmitoyl-sn-glycerol 3-phosphate
Activators (+): diacylglycerol 3-phosphate (the enzyme apoprotein is attributed to a novel feedback activation involving diacylglycerol 3-phosphate); lauryl maltoside (activates in presence of 11 mM Triton X-100); n-hexyl beta-D-glucoside (activates in presence of 11 mM Triton X-100); octyl beta-glucoside (activates in presence of 11 mM Triton X-100)
Specific activity: 3.767 µmol/min/mg
Subunits: x * 14000 Da, SDS-PAGE
Molecular weight: 14000 Da (x * 14000 Da, SDS-PAGE)
Thermal stability: 100 °C (the membrane preparation shows a threefold stimulation by heating for 5 min followed by a gradual loss of activity, half-life: about 1 h. Butane-1-ol-dissolved enzyme has a half-life of about 45 min)

Bohnenberger, E.; Sandermann, H. Lipid dependence of diacylglycerol kinase from Escherichia coli (1983), Eur. J. Biochem., 132, 645-650.
Organisms: Escherichia coli
Protein: K 12
Substrates and products: ATP + ceramide -> ADP + ceramide 3-phosphate
Activators (+): 1-monooleoylglycerol (activates); 1-palmitoyl-2-oleoylglycerophosphocholine (activates); cardiolipin (good activator); dilauroyl-N,N-dimethylglycerophosphoethanolamine (activates); dilauroyl-N-methylglycerophosphoethanolamine (activates); dilauroylglycerophosphocholine (activates); dilauroylglycerophosphoethanolamine (activates); dipalmitoylphosphatidic acid (activates only in presence of Triton X-100); lysophosphatidylethanolamine (activates); oleic acid (activates only in presence of Triton X-100); palmitic acid (activates only in presence of Triton X-100); phosphatidic acid (activates only in presence of Triton X-100); phosphatidyl glycerol (good activator); phosphatidylcholine (activates); phosphatidylethanolamine (activates only in presence of Triton X-100); phosphatidylserine (good activator); stearic acid (activates only in presence of Triton X-100)
Localisation: membrane
Purification: apoprotein

Bohnenberger, E.; Sandermann, H. Diglyceride kinase from Escherichia coli. Purification in organic solvent and some properties of the enzyme (1979), Eur. J. Biochem., 94, 401-407.
Organisms: Escherichia coli
Substrates and products: ATP + ceramide -> ADP + ceramide 3-phosphate; no activity with ficaprenol
Activators (+): cardiolipin (activates); Lipid (purified enzyme is completely inactive unless a lipid is added to the assay buffer containing Triton X-100); phosphatidylethanolamine (plus cardiolipin, activates); Span-20 (activates)
KM: 0.23 mM for ceramide (pH 6.6, 25°C); 1.4 mM for ATP (pH 6.6, 25°C)
Localisation: membrane
Subunits: monomer (1 * 15000, SDS-PAGE)
Molecular weight: 15000 Da (1 * 15000, SDS-PAGE); 15400 Da (gel filtration)
pH optimum: 6.3-8.3
pI: 4 (isoelectric focusing)

Allan, D.; Thomas, P.; Gatt, S. 1,2-diacylglycerol kinase of human erythrocyte membranes. Assay with endogenously generated substrate (1980), Biochem. J., 191, 669-672.
Organisms: Homo sapiens
Metals and ions: Mg2+ (required)
Specific activity: the enzyme is assayed by using endogenous substrate
Localisation: membrane
Source tissue: erythrocyte
pH optimum: 7 (and a second optimum at pH 8); 8 (and a second optimum at pH 7)
pH range: 6-9 (about 50% of maximal activity at pH 6.0 and 9.0)
Temperature optimum: 35 °C

Kato, M.; Takenawa, T. Purification and characterization of membrane-bound and cytosolic forms of diacylglycerol kinase from rat brain (1990), J. Biol. Chem., 265, 794-800.
Organisms: Rattus norvegicus
Substrates and products: ATP + 1,2-diarachidonoyl-glycerol -> ADP + 1,2-diarachidonoyl-glycerol 3-phosphate; ATP + 1-stearoyl-2-arachidonoyl-sn-glycerol -> ADP + 1-stearoyl-2-arachidonoyl-sn-glycerol 3-phosphate; ATP + sn-1,2-dioleoylglycerol -> ADP + sn-1,2-dioleoylglycerol 3-phosphate
Metals and ions: Ca2+ (DGK I: good activator, DGK IV: activation with 1 mM CaCl2 is comparable to that obtained on presence of MgCl2); Mg2+ (DGK I: maximal activation at 20 mM. DGK IV: maximal activation at 5 mM); Mn2+ (DGK I: activation is not so great as with MgCl2. Maximal stimulation at 0.1 mM. DGK IV: activation is 10fold less than with MgCl2)
Activators (+): detergent (no activity in absence of detergent); phosphatidic acid (good activator of DGK IV, no effect on DGK I activity); phosphatidylcholine (moderate enhancement of DGK IV, no effect on DGK I activity); phosphatidylinositol (enhances activity of DGK I and DGK IV); phosphatidylserine (enhances activity of DGK I and DGK IV); sodium cholate (enhances activity of DGK I and DGK IV); sodium deoxycholate (enhances activity of DGK I and DGK IV)
Inhibitors (-): adenosine (0.5 mM, 5% inhibition of DGK I and 28% inhibition of DGK IV); ADP (0.5 mM, 77% inhibition of DGK I and 66% inhibition of DGK IV); AMP (0.5 mM, 18% inhibition of DGK I and 14% inhibition of DGK IV); ATPgammaS (0.5 mM, 93% inhibition of DGK I and 71% inhibition of DGK IV); cAMP (0.5 mM, 20% inhibition of DGK I and 15% inhibition of DGK IV); CDP (0.5 mM, 43% inhibition of DGK I and 28% inhibition of DGK IV); CTP (0.5 mM, 42% inhibition of DGK I and 9% inhibition of DGK IV); GDP (0.5 mM, 74% inhibition of DGK I and 72% inhibition of DGK IV); GTP (0.5 mM, 74% inhibition of DGK I and 56% inhibition of DGK IV); GTPgammaS (0.5 mM, 37% inhibition of DGK I and 32% inhibition of DGK IV); quercetin (0.1 mM, 41% inhibition of DGK I and 15% inhibition of DGK IV)
KM: 0.07 mM for 1-stearoyl-2-arachidonoyl-sn-glycerol (pH 7.4, 30°C, enzyme form DGK I); 0.09 mM for 1,2-diarachidonoyl-glycerol (pH 7.4, 30°C, enzyme form DGK I); 0.09 mM for 1-stearoyl-2-arachidonoyl-sn-glycerol (pH 7.4, 30°C, enzyme form DGK IV); 0.1 mM for sn-1,2-dioleoylglycerol (pH 7.4, 30°C, enzyme form DGK IV); 0.125 mM for sn-1,2-dioleoylglycerol (pH 7.4, 30°C, enzyme form DGK I); 0.125 mM for ATP (pH 7.4, 30°C, in presence of 1,2-dioleoylglycerol, enzyme form DGK I); 0.14 mM for 1,2-diarachidonoyl-glycerol (pH 7.4, 30°C, enzyme form DGK IV); 0.25 mM for ATP (pH 7.4, 30°C, in presence of 1,2-dioleoylglycerol, enzyme form DGK IV)
Specific activity: 5.187 µmol/min/mg (enzyme form DGK IV); 11.5 µmol/min/mg (enzyne form DGK I)
Localisation: cytosol (DGK I); membrane (bound to); membrane (DGK IV)
Source tissue: brain; heart (low activity); kidney (low activity); liver (low activity); lung; spleen; thymus; uterus (low activity)
pH optimum: 7.4 (DGK I and DGK IV)
pH range: 6.5-8.5 (pH 6.5: about 45% of maximal activity, pH 8.5: about 45% of maximal activity); 6.8-9 (pH 6.5: about 85% of maximal activity pH 9.0: about 50% of maximal activity, enzyme form DGK I)
Purification: DGK I and DGK IV

Yada, Y.; Ozeki, T.; Kanoh, H.; Nozawa, Y. Purification and characterization of cytosolic diacylglycerol kinases of human platelets (1990), J. Biol. Chem., 265, 19237-19243.
Organisms: Homo sapiens
Substrates and products: ATP + 2,3-dioleoyl-sn-glycerol -> ADP + 2,3-diacyl-sn-glycerol 1-phosphate
Metals and ions: Mg2+ (required, optimal activity at 2.5 mM for DGK-I, 5.0 mM for DGK-II and 10.0 mM for DGK-III)
Activators (+): deoxycholate (enhances activity of enzyme form DGK-II and DGK-III, enzyme form DGK-I is not much affected)
Inhibitors (-): octyl glucoside (enzyme form DGK-I, DGK-II and DGK-III); phosphatidylcholine (enzyme form DGK-I, DGK-II and DGK-III); R59022 (inhibits DGK-II and to a lesser extent DGK-III, but little affects DGK-I); Triton N-101 (enzyme form DGK-I, DGK-II and DGK-III)
KM: 0.05 mM for diolein (pH 7.4, 30°C, enzyme form DGK-I); 0.065 mM for diolein (pH 7.4, 30°C, enzyme form DGK-II); 0.08 mM for diolein (pH 7.4, 30°C, enzyme form DGK-III); 0.15 mM for ATP (pH 7.4, 30°C, enzyme form DGK-I); 0.245 mM for ATP (pH 7.4, 30°C, enzyme form DGK-II); 0.45 mM for ATP (pH 7.4, 30°C, enzyme form DGK-III)
Specific activity: 2.207 µmol/min/mg (enzyme form DGK-II); 4.74 µmol/min/mg (enzyme form DGK-I); 6.753 µmol/min/mg (enzyme form DGK-III)
Localisation: cytosol (isoenzyme DGK-I, DGK-II and DGK-II)
Source tissue: platelet (isoenzyme DGK-I, DGK-II and DGK-II)
Subunits: x * 152000, enzyme form DGK-I, SDS-PAGE; x * 58000, enzyme form DGK-III, SDS-PAGE
Molecular weight: 58000 Da (x * 58000, enzyme form DGK-III, SDS-PAGE); 75000 Da (enzyme form DGK-II, gel filtration); 152000 Da (x * 152000, enzyme form DGK-I, SDS-PAGE)
Thermal stability: 42 °C (5 min, complete loss of activity of DGK-II and DGK-III, about 10% loss of activity of enzyme form DGK-I)
Purification: isoenzyme DGK-I and DGK-II, DGK-II only partially purified

Stathopoulos, V.M.; Coco-Maroney, A.; Wei, C.W.; Goth, M.; Zaricznyj, C.; Macara, I.G. Identification of two cytosolic diacylglycerol kinase isoforms in rat brain, and in NIH-3T3 and ras-transformed fibroblasts (1990), Biochem. J., 272, 569-575.
Organisms: Rattus norvegicus
Substrates and products: ATP + 1,2-didecanoylglycerol -> ADP + 1,2-didecanoylglycerol 3-phosphate (enzyme type I: activity is 157% of the activity with rac-1,2-dioleoylglycerol, enzyme type II: activity is 141% of the activity with rac-1,2-dioleoylglycerol); ATP + 1,2-didodecanoylglycerol -> ADP + 1,2-didodecanoylglycerol 3-phosphate (enzyme type I: activity is 107% of the activity with rac-1,2-dioleoylglycerol, enzyme type II: activity is 227% of the activity with rac-1,2-dioleoylglycerol); ATP + 1,2-dihexadecanoylglycerol -> ADP + 1,2-dihexadecanoylglycerol 3-phosphate (enzyme type I: activity is 198% of the activity with rac-1,2-dioleoylglycerol, enzyme type II: activity is 231% of the activity with rac-1,2-dioleoylglycerol); ATP + 1,2-dioctanoylglycerol -> ADP + 1,2-dioctanoylglycerol 3-phosphate (enzyme type I: activity is 149% of the activity with rac-1,2-dioleoylglycerol, enzyme type II: activity is 114% of the activity with rac-1,2-dioleoylglycerol); ATP + 1,2-ditetradecanoylglycerol -> ADP + 1,2-ditetradecanoylglycerol 3-phosphate (enzyme type I: activity is 200% of the activity with rac-1,2-dioleoylglycerol, enzyme type II: activity is 262% of the activity with rac-1,2-dioleoylglycerol); ATP + 1-palmitoyl-2-arachidonoyl-sn-glycerol -> ADP + 1-palmitoyl-2-arachidonoyl-sn-glycerol 3-phosphate (enzyme type I: activity is 181% of the activity with rac-1,2-dioleoylglycerol, enzyme type II: activity is 116% of the activity with rac-1,2-dioleoylglycerol); ATP + 1-palmitoyl-2-linoleoyl-sn-glycerol -> ADP + 1-palmitoyl-2-linoleoyl-sn-glycerol 3-phosphate (enzyme type I: activity is 116% of the activity with rac-1,2-dioleoylglycerol, enzyme type II: activity is 86% of the activity with rac-1,2-dioleoylglycerol); ATP + rac-1,2-dioleoylglycerol -> ADP + rac-1,2-dioleoylglycerol 3-phosphate; ATP + sn-1,2-dioleoylglycerol -> ADP + sn-1,2-dioleoylglycerol 3-phosphate (enzyme type I: activity is 18% of the activity with rac-1,2-dioleoylglycerol, enzyme type II: activity is 19% of the activity with rac-1,2-dioleoylglycerol); enzyme form I and II show a preference for diacylglycerol substrates with saturated acyl chains of 10-12 carbon atoms
Activators (+): phosphatidylcholine (enzyme type II has a preference for phosphatidylcholine as cofactor, enzyme type I can utilize both phosphatidylserine and phosphatidylinositol, but has a lower preference for phosphatidylcholine); phosphatidylinositol (enzyme type II has a preference for phosphatidylcholine as cofactor, enzyme type I can utilize both phosphatidylserine and phosphatidylinositol, but has a lower preference for phosphatidylcholine); phosphatidylserine (enzyme type II has a preference for phosphatidylcholine as cofactor, enzyme type I can utilize both phosphatidylserine and phosphatidylinositol, but has a lower preference for phosphatidylcholine)
KM: 0.105 mM for ATP (pG 7.4, 30°C, enzyme type I); 0.506 mM for ATP (pG 7.4, 30°C, enzyme type II)
Localisation: cytosol
Source tissue: brain; fibroblast (ras-transformed)
Molecular weight: 95000 Da (gel filtration)
pI: it remains unclear whether the multiple species, observed by isoelectric focusing represent distinct isoforms of the enzyme, or are modified versions of the type I and type II enzyme
Cloning: expression in NIH 3T3 cells

Lundberg, G.A.; Sommarin, M. Diacylglycerol kinase in plasma membranes from wheat (1992), Biochim. Biophys. Acta, 1123, 177-183.
Organisms: Triticum aestivum
Substrates and products: ATP + 1,2-diacyl-sn-glycerol -> ADP + 1,2-diacyl-sn-glycerol 3-phosphate
Metals and ions: Mg2+ (required, maximal activity at 3 mM MgCl2, half-maximal activity at around 1 mM); Mn2+ (Mg2+ requirement can be partially substituted by Mn2+)
Inhibitors (-): R59022; Triton N-101
KM: 0.1 mM for ATP (ATP in form of MgATP2-)
Localisation: plasma membrane (active site of the enzyme is localized to the inner cytoplasmic surface)
Source tissue: root (dark-grown); shoot (dark-grown)
pH optimum: 7 (broad around, enzyme in plasma membrane vesicles from shoots)
pH range: 6-8.5 (pH 6.0: about 40% of maximal activity, pH 8.5: about 50% of maximal activity)

Kanoh, H.; Akesson, B. Properties of microsomal and soluble diacylglycerol kinase in rat liver (1978), Eur. J. Biochem., 85, 225-232.
Organisms: Rattus norvegicus
Substrates and products: ATP + ceramide -> ADP + ceramide 3-phosphate (hardly utilized); GTP + 1,2-diacyl-sn-glycerol -> GDP + 1,2-diacyl-sn-glycerol 3-phosphate; diacylglycerol emulsion
Metals and ions: Mg2+ (required, optimal activity of microsomal enzyme at 2 mM, optimal activity of soluble enzyme at 10 mM)
Inhibitors (-): GTP
KM: 0.16 mM for ATP (pH 7.0, 37°C, microsomal enzyme); 0.17 mM for ATP (pH 7.0, 37°C, soluble enzyme); 0.42 mM for GTP (pH 7.0, 37°C, soluble enzyme); 0.63 mM for GTP (pH 7.0, 37°C, microsomal enzyme)
Localisation: cytosol; microsome; soluble
Source tissue: liver
pH optimum: 7
Stability: microsomal activity is more unstable on storage at 0°C than the soluble enzyme
Storage: -20°C, in presence of 1 mM dithiothreitol, microsomal and soluble enzyme stable for about 1 week

Walsh, J.P.; Bell, R.M. sn-1,2-Diacylglycerol kinase of Escherichia coli. Mixed micellar analysis of the phospholipid cofactor requirement and divalent cation dependence (1986), J. Biol. Chem., 261, 6239-6247.
Organisms: Rattus norvegicus
Substrates and products: ATP + 1,2-dioctanoylglycerol -> ADP + 1,2-dioctanoylglycerol 3-phosphate; ATP + sn-1,2-dioleoylglycerol -> ADP + sn-1,2-dioleoylglycerol 3-phosphate; the enzyme is active in mixed micelles containing octyl glucoside and dioleoylglycerol
Metals and ions: Cd2+ (when Mg2+ is excluded from the assay, Cd2+ supports activity to lesser extent); Co2+ (when Mg2+ is excluded from the assay, Co2+ supports activity to lesser extent); Mg2+ (a second Mg2+ in addition to MgATP is required for activity); Mn2+ (when Mg2+ is excluded from the assay, Mn2+ supports activity to lesser extent); Zn2+ (when Mg2+ is excluded from the assay, Zn2+ supports activity to lesser extent)
Activators (+): cardiolipin (half-maximal activation by 1 mol%); Phospholipid (activation by phospholipid is not stereospecific and is mimicked partially by fatty acids)
Inhibitors (-): dioctanoylglycerol (above 3.4 mol%); dioleoylglycerol (above 3.4 mol%)
KM: Km-values are 0.92 mol% for dioleoylglycerol and 3.6 mol% for dioctanoylglycerol
Localisation: membrane (integral membrane protein)

Kanoh, H.; Kondoh, H.; Ono, T. Diacylglycerol kinase from pig brain. Purification and phospholipid dependencies (1983), J. Biol. Chem., 258, 1767-1774.
Organisms: Sus scrofa
Activators (+): deoxycholate (enhances activity); lysophosphatidylcholine (activation of phospholipids in the order of decreasing efficiency: phosphatidylcholine, lysophosphatidylcholine, phosphatidylethanolamine, phosphatidylserine, sphingomyelin); phosphatidylcholine (activation of phospholipids in the order of decreasing efficiency: phosphatidylcholine, lysophosphatidylcholine, phosphatidylethanolamine, phosphatidylserine, sphingomyelin); phosphatidylethanolamine (activation of phospholipids in the order of decreasing efficiency: phosphatidylcholine, lysophosphatidylcholine, phosphatidylethanolamine, phosphatidylserine, sphingomyelin); phosphatidylserine (activation of phospholipids in the order of decreasing efficiency: phosphatidylcholine, lysophosphatidylcholine, phosphatidylethanolamine, phosphatidylserine, sphingomyelin); Phospholipid (enhances activity. Activation of phospholipids in the order of decreasing efficiency: phosphatidylcholine, lysophosphatidylcholine, phosphatidylethanolamine, phosphatidylserine, sphingomyelin); sphingomyelin (activation of phospholipids in the order of decreasing efficiency: phosphatidylcholine, lysophosphatidylcholine, phosphatidylethanolamine, phosphatidylserine, sphingomyelin)
Inhibitors (-): phosphatidate (moderate); phosphatidylglycerol (inhibits phosphatidylcholine-dependent kinase activity); phosphatidylinositol (2.5 mol% results in 50% inhibition of the phosphatidylcholine-dependent kinase activity)
KM: 0.3 mM for ATP (pH 7.4, 30°C)
Specific activity: 8 µmol/min/mg
Source tissue: brain
Subunits: monomer (1 * 78000, SDS-PAGE)
Molecular weight: 76000 Da (gel filtration); 78000 Da (1 * 78000, SDS-PAGE)
pH optimum: 7.4 (phosphatidylcholine-dependent activity); 8 (broad, deoxycholate-dependent or phosphatidylcholine-dependent activity)
pH range: 6.5-9 (pH 6.5: about 35% of maximal activity, pH 9.0: about 65% of maximal activity, phosphatidylcholine-dependent activity)
Storage: 4°C, enzyme concentrated by polyethyleneglycol 6000, stable for 1 week; 4°C, purified enzyme, 50% loss of activity after 3 days